Organism: Mus musculus
Source: CORUM 5.0

Subunits:
1. Scn2a
2. Scn3b

Complex: Scn2a-Scn3b complex